Relations of Homo sapiens MIR124-2 in Comparative Toxicogenomics Database, through Pathway Commons

MIR124-2 is affected by arsenite(3-) [PMID 23974009]; benzo[a]pyrene [PMID 27901495].